MSH Release-Inhibiting Hormone
Xenopus laevis, Comparative Toxicogenomics Database, MeSH D009075

Effects on cell and tissue processes:
- MSH Release-Inhibiting Hormone inhibits the reaction [Ivermectin results in increased pigmentation], in Tissues (PMID 26443706)
